Pathway figure: Acquired resistance to third-generation EGFR-TKIs and emerging next-generation EGFR inhibitors
Paper: Acquired resistance to third-generation EGFR-TKIs and emerging next-generation EGFR inhibitors. Xiaojing Du, et al. Innovation (Camb). 2021 May 28;2(2):100103. PMC8454558, F5
Automatic matches of the figure's words to Homo sapiens gene names (unchecked): HGF, CRKL, FOXM1, GRB2, AURKB, AURKA, PLK1, EGF, GAB1, SRC, PTEN, MTOR, GAS6, CDK4, CDKN2A

Caption: EGFR-independent mechanisms of resistance to third-generation EGFR-TKIs(A) Activation of downstream EGFR signaling pathways. NRAS mutation, KRAS mutation, BRAF mutation, MEK1 mutation, deletion of NF1, or amplification of the CRKL gene sustains the activation of the MAPK/ERK signaling pathway. Deletion of the PTEN or PIK3CA mutation results in constitutive activation of the PI3K/AKT signaling pathway.(B) Oncogene fusions trigger sustained activation of survival-related signaling pathways.(C–G) Amplification of tyrosine kinase receptors including MET (C), HER2/3 (D), IGF1R (E), AXL (F), and FGFR1 (G).(H) Alteration of cell-cycle-related genes.(I) Aberrant phosphorylation of ACK1 enhances the activation of the AKT signaling pathway, leading to decreased BIM levels.(J) Increased nuclear translocation of YAP upregulates the expression of FOXM1, which promotes the expression of SAC members.(K) Epithelial-mesenchymal transition (EMT).(L) Transformation from NSCLC to SCLC.
